One subsystem of OptFlux repository model iCY1106, a genome-scale metabolic model of an organism that the file does not name: 27 reactions and 9 genes.

reaction | equation | compartment | EC | gene rule | PMID
Oxidoreductases | oxygen + 2 Bis(4-hydroxyphenyl)methane => 2 Bis(4-hydroxyphenyl)methanol | mitochondrion | 1.14.-.- | MA-055-93 | -
Oxidoreductases | 3 H+ + oxygen + 4-Nitrocatechol => H2O + Benzene-1,2,4-triol + nitrite | mitochondrion | 1.14.-.- | MA-055-93 | -
Oxidoreductases | H+ + oxygen + Nitrobenzene <=> nitrite + catechol | mitochondrion | 1.14.-.- | (MA-055-93) or (MA-139-92) or (MA-213-430) | -
Oxidoreductases | NADH + H+ + oxygen + 2,2-Bis(4-hydroxyphenyl)-1-propanol => nad+ + H2O + 2,3-Bis(4-hydroxyphenyl)-1,2-propanediol | mitochondrion | 1.14.-.- | (MA-055-93) or (MA-139-92) or (MA-213-430) | -
Oxidoreductases | NADH + H+ + oxygen + Bisphenol A => nad+ + H2O + 1,2-Bis(4-hydroxyphenyl)-2-propanol | mitochondrion | 1.14.-.- | MA-055-93 | -
Oxidoreductases | oxygen + 2 4,4'-Dihydroxybenzophenone <=> 2 4-Hydroxyphenyl-4-hydroxybenzoate | mitochondrion | 1.14.-.- | MA-055-93 | -
Sterigmatocystin biosynthesis monooxygenase | NADPH + H+ + oxygen + averantin => NADP+ + H2O + (1'S,5'R)-hydroxyaverantin | mitochondrion | 1.14.-.- | MA-055-93 | -
phenol 2-monooxygenase | NADPH + H+ + oxygen + 3-Cresol => NADP+ + H2O + 2,3-Dihydroxytoluene | mitochondrion | 1.14.13.7 | MA-139-301 | -
phenol 2-monooxygenase | NADPH + H+ + oxygen + Phenol => NADP+ + H2O + catechol | mitochondrion | 1.14.13.7 | MA-139-301 | -
phenol 2-monooxygenase | NADPH + H+ + oxygen + Resorcinol => NADP+ + H2O + Benzene-1,2,4-triol | mitochondrion | 1.14.13.7 | MA-139-301 | -
phenol 2-monooxygenase | H+ + NADPH + oxygen + 3-Cresol => H2O + NADP+ + 2,3-Dihydroxytoluene | cytoplasm | 1.14.13.7 | MA-139-301 | -
phenol 2-monooxygenase | H+ + NADPH + oxygen + Phenol => H2O + NADP+ + catechol | cytoplasm | 1.14.13.7 | MA-139-301 | -
phenol 2-monooxygenase | H+ + NADPH + oxygen + Resorcinol => H2O + NADP+ + Benzene-1,2,4-triol | cytoplasm | 1.14.13.7 | MA-139-301 | -
arylesterase | H2O + 4-Hydroxyphenyl acetate <=> acetate + H+ + p-Benzenediol | mitochondrion | 3.1.1.2 | MA-055-229 | -
Oxidoreductases | NADPH + H+ + oxygen + p-Benzenediol => NADP+ + H2O + Benzene-1,2,4-triol | mitochondrion | 1.14.13.- | MA-334-200 | -
Oxidoreductases | NADH + H+ + oxygen + p-Benzenediol => nad+ + 2 H2O + 2,6-Dichlorohydroquinone | mitochondrion | 1.14.13.- | MA-334-200 | -
4-nitrophenylphosphatase | H2O + 4-Nitrophenyl phosphate <=> orthophosphate + 4-Nitrophenol | extracellular | 3.1.3.41, 3.1.3.2, 3.1.3.1 | (MA-112-121) or (MA-120-166) | -
4-nitrophenylphosphatase | H2O + 4-Nitrophenyl phosphate <=> orthophosphate + 4-Nitrophenol | mitochondrion | 3.1.3.41, 3.1.3.2, 3.1.3.1 | MA-213-12 | -
Oxidoreductases | NADH + H+ + oxygen + 1-Methylnaphthalene => nad+ + H2O + 1-Hydroxymethylnaphthalene | mitochondrion | 1.14.13.- | MA-334-200 | -
Oxidoreductases | NADH + H+ + oxygen + 3-Cresol => nad+ + H2O + 3-Hydroxybenzyl alcohol | mitochondrion | 1.14.13.- | MA-334-200 | -
Oxidoreductases | NADPH + H+ + oxygen + 4-Ethylphenol => NADP+ + H2O + 1-(4'-Hydroxyphenyl)ethanol | mitochondrion | 1.14.13.- | MA-334-200 | -
Oxidoreductases | NADH + H+ + oxygen + Bisphenol A => nad+ + H2O + 2,2-Bis(4-hydroxyphenyl)-1-propanol | mitochondrion | 1.14.13.- | MA-334-200 | -
Oxidoreductases | NADH + H+ + oxygen + Phenanthrene => nad+ + H2O + 1-Phenanthrol | mitochondrion | 1.14.13.- | MA-334-200 | -
Oxidoreductases | NADH + H+ + oxygen + Phenanthrene => nad+ + H2O + Phenanthrene-1,2-oxide | mitochondrion | 1.14.13.- | MA-334-200 | -
Oxidoreductases | NADH + H+ + oxygen + Phenanthrene => nad+ + H2O + Phenanthrene-9,10-oxide | mitochondrion | 1.14.13.- | MA-334-200 | -
Oxidoreductases | NADH + H+ + oxygen + salicylate => nad+ + H2O + 2,5-Dihydroxybenzoate | mitochondrion | 1.14.13.- | MA-334-200 | -
Oxidoreductases | NADPH + H+ + oxygen + salicylate => NADP+ + H2O + 2,5-Dihydroxybenzoate | mitochondrion | 1.14.13.- | MA-334-200 | -

Subsystem: Xenobiotics Biodegradation and Metabolism:Aminobenzoate degradation